A KEGG ortholog group

Pathways
  Plant-pathogen interaction (map04626)

Functional classification
  KEGG Orthology (KO) > Brite Hierarchies > Protein families: metabolism > Protein kinases
  Enzymes > 2. Transferases > 2.7  Transferring phosphorus-containing groups > 2.7.11  Protein-serine/threonine kinases > 2.7.11.1  non-specific serine/threonine protein kinase
  Protein kinases > Serine/threonine kinases: Other > Other

Name of this ortholog: pto-interacting protein 1
KEGG ortholog K13436
Symbol: PTI1
EC: 2.7.11.1

Genes in model organisms
  Arabidopsis thaliana (thale cress): AT1G06700, AT1G48210, AT1G48220, AT2G30730, AT2G30740, AT2G43230, PTI1-4, AT3G17410, AT3G59350, AT3G62220
  Oryza sativa japonica (Japanese rice): 4325029, 4326993, 4334756, 4336242, 4337734, 4347559

References
  Zhou J et al. The tomato gene Pti1 encodes a serine/threonine kinase that is phosphorylated by Pto and is involved in the hypersensitive response. Cell 83:925-35 (1995) PMID:8521516
